MNXR103971: RE3568

Reaction: prostaglandin A1 + H2O = prostaglandin E1
Mass and charge balanced.
Compounds:
- prostaglandin A1 (MNXM1108266; chebi:57398), C20H31O4, charge -1, SMILES CCCCC[C@H](O)/C=C/[C@H]1C=CC(=O)[C@@H]1CCCCCCC(=O)[O-]
- H2O (WATER; mnx:WATER), H2O, charge 0, SMILES [H]O[H]
- prostaglandin E1 (MNXM730388; chebi:57397), C20H33O5, charge -1, SMILES CCCCC[C@H](O)/C=C/[C@H]1[C@H](O)CC(=O)[C@@H]1CCCCCCC(=O)[O-]

The same reaction in each source database:
- BiGG RE3568C (RE3568): H2O H2O + Prostaglandin A1(1-) = Prostaglandin E1
- Rhea 50548: prostaglandin E1 = prostaglandin A1 + H2O
- VMH RE3568C: prostaglandin E1(1-) => Water + prostaglandin A1(1-)
